Pathway: ADP-L-glycero-beta-D-manno-heptose biosynthesis
Organism: Sodalis glossinidius (strain morsitans)

Class: Nucleotide-sugar biosynthesis

Sub-pathway: ADP-L-glycero-beta-D-manno-heptose from D-glycero-beta-D-manno-heptose 7-phosphate
Step 1 of 4: Bifunctional protein HldE, gene hldE (SG0261), UniProt Q2NWD9, EC 2.7.1.167, 2.7.7.70
  D-glycero-beta-D-manno-heptose 7-phosphate + ATP = D-glycero-beta-D-manno-heptose 1,7-bisphosphate + ADP + H(+) [RHEA:27473]
  D-glycero-beta-D-manno-heptose 1-phosphate + ATP + H(+) = ADP-D-glycero-beta-D-manno-heptose + diphosphate [RHEA:27465]
  Evidence for the pathway: by sequence model
Step 3 of 4: Bifunctional protein HldE, gene hldE (SG0261), UniProt Q2NWD9, EC 2.7.1.167, 2.7.7.70
  D-glycero-beta-D-manno-heptose 7-phosphate + ATP = D-glycero-beta-D-manno-heptose 1,7-bisphosphate + ADP + H(+) [RHEA:27473]
  D-glycero-beta-D-manno-heptose 1-phosphate + ATP + H(+) = ADP-D-glycero-beta-D-manno-heptose + diphosphate [RHEA:27465]
  Evidence for the pathway: by sequence model
Step 4 of 4: ADP-L-glycero-D-manno-heptose-6-epimerase, gene hldD (SG2193), UniProt Q2NQV7, EC 5.1.3.20
  ADP-D-glycero-beta-D-manno-heptose = ADP-L-glycero-beta-D-manno-heptose [RHEA:17577]
  Cofactors: NADP(+)
  Function: Catalyzes the interconversion between ADP-D-glycero-beta-D-manno-heptose and ADP-L-glycero-beta-D-manno-heptose via an epimerization at carbon 6 of the heptose.
  Evidence for the pathway: by sequence model
